(25R)-3alpha,7alpha,12alpha-trihydroxy-5beta-cholestan-26-al + 2 reduced [adrenodoxin] + O2 + H(+) = (25R)-3alpha,7alpha,12alpha-trihydroxy-5beta-cholestan-26-oate + 2 oxidized [adrenodoxin] + H2O
Rhea reaction RHEA:34627

Left side:
- (25R)-3alpha,7alpha,12alpha-trihydroxy-5beta-cholestan-26-al [(25R)-3α,7α,12α-trihydroxy-5β-cholestan-26-al]: CHEBI:48940; formula C27H46O4, charge 0; SMILES C[C@H](CCC[C@@H](C)C=O)[C@H]1CC[C@H]2[C@@H]3[C@H](O)C[C@@H]4C[C@H](O)CC[C@]4(C)[C@H]3C[C@H](O)[C@]12C
- O2 [dioxygen]: CHEBI:15379; formula O2, charge 0; SMILES O=O
- H(+) [hydron]: CHEBI:15378; formula H, charge 1; SMILES [H+]
- 2 x reduced [adrenodoxin]: GENERIC:9998; reactive part [2Fe-2S](1+) (CHEBI:33738)
Right side:
- (25R)-3alpha,7alpha,12alpha-trihydroxy-5beta-cholestan-26-oate [(25R)-3α,7α,12α-trihydroxy-5β-cholestan-26-oate]: CHEBI:58734; formula C27H45O5, charge -1; SMILES C[C@H](CCC[C@@H](C)[C@H]1CC[C@H]2[C@@H]3[C@H](O)C[C@@H]4C[C@H](O)CC[C@]4(C)[C@H]3C[C@H](O)[C@]12C)C(=O)[O-]
- H2O [water]: CHEBI:15377; formula H2O, charge 0; SMILES O
- 2 x oxidized [adrenodoxin]: GENERIC:9999; reactive part [2Fe-2S](2+) (CHEBI:33737)
Reaction SMILES (left to right): [H]C(=O)[C@H](C)CCC[C@@H](C)[C@@]1([H])CC[C@@]2([H])[C@]3([H])[C@H](O)C[C@]4([H])C[C@H](O)CC[C@]4(C)[C@@]3([H])C[C@H](O)[C@@]21C.S1[Fe]S[Fe+]1.S1[Fe]S[Fe+]1.O=O.[H+]>>[H][C@@]12C[C@H](O)CC[C@]1(C)[C@@]1([H])C[C@H](O)[C@@]3(C)[C@@]([H])(CC[C@]3([H])[C@H](C)CCC[C@@H](C)C(=O)[O-])[C@]1([H])[C@H](O)C2.S1[Fe+]S[Fe+]1.S1[Fe+]S[Fe+]1.[H]O[H]
Status: approved, chemically balanced.
Cross-references: MetaCyc 1.2.1.40-RXN; KEGG R08761
Comment: RHEA:34627 part of RHEA:34631

Enzymes curated in Swiss-Prot (4 proteins, 4 organisms):
- Homo sapiens (Human): CYP27A1, Sterol 26-hydroxylase, mitochondrial (Q02318; physiological direction left-to-right; experimental; PMID:11412116, PMID:1708392, PMID:7915755)
- Mus musculus (Mouse): Cyp27a1, Sterol 26-hydroxylase, mitochondrial (Q9DBG1; physiological direction left-to-right; by similarity)
- Oryctolagus cuniculus (Rabbit): CYP27A1, Sterol 26-hydroxylase, mitochondrial (P17177; physiological direction left-to-right; curator inference; PMID:2722778)
- Rattus norvegicus (Rat): Cyp27a1, Sterol 26-hydroxylase, mitochondrial (P17178; physiological direction left-to-right; by similarity)

Literature: PMID:11412116, PMID:1708392, PMID:8496170
